Pathway figure: Metabolomics study in NENs
Paper: Metabolic changes in neuroendocrine neoplasms. Chunhua Hu, et al. Cell Mol Life Sci. 2025 Dec;82(1). PMC12084448, F4
Automatic matches of the figure's words to Homo sapiens gene names (unchecked): FOXA2, INHBA, SMAD3, SMAD2, SMAD4, MITF, ACVR2A, ACVR2B

Caption: Metabolomics study in NENs. (A) The flow chart of metabolomics is shown in the upper left panel. (B) NENs cause metabolic alterations and environmental factors can in turn affect the progression of NENs by affecting metabolism. (C) In addition to providing energy for tumor cells, metabolism can also cause epigenetic changes through metabolites and affect signaling pathways, thereby regulating tumor progression. (D) MMA, a serum metabolite, up-regulates the expression of INHBA through transcription factor FOXA2, which affects the downstream signaling pathways and regulates the progression of NENs
